Caption: Metabolic plasticity of the α-ketoglutarate dehydrogenase complex (KGDHC). Glucose entering cells is converted to pyruvate which enters the inner mitochondrial matrix. The pyruvate dehydrogenase complex (PDH) oxidizes the pyruvate to acetyl CoA. The tricarboxylic acid (TCA) cycle begins when oxaloacetate combines with acetyl CoA to form citrate which is converted to isocitrate (by aconitase) and then to α-ketoglutarate (KG) by isocitrate dehydrogenase (IDH). KGDHC oxidizes KG to produce succinyl CoA which is converted to succinate by succinyl CoA synthetase. Succinate is converted to fumarate (by succinate dehydrogenase, SDH) then to malate (by fumarase, fum) and finally to oxaloacetate (by malate dehydrogenase, MDH). KGDHC is rate limiting so if it is inhibited, the oxidative pathway is impaired. The inhibition of KGDHC creates a blockage in the TCA cycle, forcing the reductive pathway to occur, which leads to higher amounts of citrate. This citrate is exported out of the mitochondria into the cytosol where it is used for fatty acid synthesis which is necessary for cell proliferation and growth. KG is also produced from glutaminolysis which can enter either the reductive or oxidative pathways of the TCA cycle depending on the activation of KGDHC.
Paper: The α-Ketoglutarate Dehydrogenase Complex as a Hub of Plasticity in Neurodegeneration and Regeneration. Grace E. Hansen, et al. Int J Mol Sci. 2022 Oct;23(20):12403. PMC9603878, F5
Pathway figure: Alpha-Ketoglutarate Dehydrogenase Complex as a Hub of Plasticity in Neurodegeneration and Regeneration
